Highlighted isotope tracing studies
Isotope tracing in health and disease. Wentao Dong, et al. Curr Opin Biotechnol. ;76:102739-102739. PMC9555185, F2

(a). Tracing by 2,3-13C2-alanine pinpoints the substrate origin for TCA cycle intermediates and deoxysphingolipids in colon cancer cells. Labeling by 2,3-13C2-alanine suggests that colon cancer cells enhance alanine incorporation into the TCA cycle. Concomitantly, reduced availability of 2,3-13C2-alanine results in decreased synthesis of 13C-labeled deoxysphingolipids, which exhibit cytotoxic effects in cancer cells. [] (b). The use of 1,2-13C2-glucose provides quantitative assessment of relative pathway activities along glycolysis and the PPP. This labeling work indicates highly active PPP in primary oligodendrocytes. [] (c). Metabolic flux analysis suggests activated reductive carboxylation of glutamine into de novo lipogenesis in hypoxic cancer cells [,].
